Curated chemical-gene interactions, Comparative Toxicogenomics Database
Organism: Mus musculus

The compound results in increased expression of mRNA:
- Cyp1a1 (PMID 37890551)

The compound results in increased expression of protein:
- Cyp1a1 (PMID 37890551)

Interactions in context:
- the compound inhibits the reaction [2-methyl-2H-pyrazole-3-carboxylic acid (2-methyl-4-o-tolylazophenyl)amide results in increased activity of AHR protein] (PMID 37890551)
- 2-(1'H-indole-3'-carbonyl)thiazole-4-carboxylic acid methyl ester promotes the reaction [the compound results in increased expression of CYP1A1 protein] (PMID 37890551)

Compound: Etoricoxib (MeSH D000077613)
